Curated chemical-gene interactions, Comparative Toxicogenomics Database
Organism: Sparidae

The compound binds to protein:
- ESR1 (PMID 19913605)

Compound: 4-nonylphenol (MeSH C041594)
